Organism: Leptospira biflexa serovar Patoc (strain Patoc 1 / Ames)

Sub-pathway: spermidine from putrescine
Step 1 of 1: Polyamine aminopropyltransferase, gene speE (LBF_4103), UniProt B0SI93, EC 2.5.1.16
  S-adenosyl 3-(methylsulfanyl)propylamine + putrescine = S-methyl-5'-thioadenosine + spermidine + H(+) [RHEA:12721]
  Location: Cytoplasm
  Function: Catalyzes the irreversible transfer of a propylamine group from the amino donor S-adenosylmethioninamine (decarboxy-AdoMet) to putrescine (1,4-diaminobutane) to yield spermidine.
  Evidence for the pathway: by sequence model

Pathway: spermidine biosynthesis (amine and polyamine biosynthesis) in Leptospira biflexa serovar Patoc (strain Patoc 1 / Ames).
